MNXR134348: R03141

Reaction: vinylacetyl-CoA (MNXM2159) = 4-hydroxybutanoate (MNXM728793)
Not balanced or not checked.

The same reaction in each source database:
- ModelSEED rxn02252 (R03141): 4-Hydroxybutanoate = 3-Butenoyl-CoA
